A pathway curated in 6 organisms.

Members:
- Golgi-resident adenosine 3',5'-bisphosphate 3'-phosphatase (EC 3.1.3.7), 6 proteins: adenosine 3',5'-bisphosphate + H2O = AMP + phosphate

Pathway: Sulfur metabolism.
